An enzyme

[Reaction]
  cyclooctat-9-en-7-ol + reduced acceptor + O2 = cyclooctat-9-ene-5,7-diol + acceptor + H2O

[Reactions in KEGG]
  Cyclooctat-9-en-7-ol + Reduced acceptor + Oxygen <=> Cyclooctat-9-ene-5,7-diol + Acceptor + H2O (R12177)

[Substrates]
  cyclooctat-9-en-7-ol; reduced acceptor; O2

[Products]
  cyclooctat-9-ene-5,7-diol; acceptor; H2O

[Pathways]
  Biosynthesis of various other secondary metabolites (map00997)
  Metabolic pathways (map01100)
  Biosynthesis of secondary metabolites (map01110)

Name of this enzyme: cyclooctat-9-en-7-ol 5-monooxygenase
EC 1.14.99.61
Class: Oxidoreductases > Acting on paired donors, with incorporation or reduction of molecular oxygen > Miscellaneous
Systematic name: cyclooctat-9-en-7-ol,hydrogen-donor:oxygen oxidoreductase (5-hydroxylating)
Also called: CotB3

[Comment]
  Isolated from the bacterium Streptomyces melanosporofaciens M1614-43f2. Involved in the biosynthesis of cyclooctatin.

[Orthologs]
  cyclooctat-9-en-7-ol 5-monooxygenase (cotB3, K22997)

[History]
  EC 1.14.99.61 created 2018

[References]
  Kim SY et al. Cloning and heterologous expression of the cyclooctatin biosynthetic gene cluster afford a diterpene cyclase and two p450 hydroxylases. Chem Biol 16:736-43 (2009) PMID:19635410
  Gorner C et al. Identification, characterization and molecular adaptation of class I redox systems for the production of hydroxylated diterpenoids. Microb Cell Fact 15:86 (2016) PMID:27216162
